# Meckel syndrome
KEGG disease H00261
Also called: Meckel-Gruber syndrome
Category: Congenital malformation

Meckel syndrome (MKS) is a lethal, autosomal recessive disorder characterized by anomalies of the central nervous system, cystic dysplasia of the kidneys, and malformations of the hands and feet.

[Genes]
(MKS1) MKS1 (MKS transition zone complex subunit 1)
(MKS2) TMEM216 (transmembrane protein 216)
(MKS3) TMEM67 (transmembrane protein 67)
(MKS4) CEP290 (centrosomal protein 290)
(MKS5) RPGRIP1L (RPGRIP1 like)
(MKS6) CC2D2A (coiled-coil and C2 domain containing 2A)
(MKS7) NPHP3 (nephrocystin 3)
(MKS8) TCTN2 (tectonic family member 2)
(MKS9) B9D1 (B9 domain containing 1)
(MKS10) B9D2 (B9 domain containing 2)
(MKS11) TMEM231 (transmembrane protein 231)
(MKS12) KIF14 (kinesin family member 14)
(MKS13) TMEM107 (transmembrane protein 107)
(MKS14) TXNDC15 (thioredoxin domain containing 15)

[Classification]
Human diseases in ICD-11 classification > 20 Developmental anomalies > Multiple developmental anomalies or syndromes > LD2F  Syndromes with multiple structural anomalies, without predominant body system involvement

[Cross-references]
ICD-11: LD2F.13
MeSH: C536133 C536131 C536132
OMIM: 249000 603194 607361 611134 611561 612284 267010 613885 614209 614175 615397 616258 617562 619879

[References]
Chen CP. Meckel syndrome: genetics, perinatal findings, and differential diagnosis. Taiwan J Obstet Gynecol 46:9-14 (2007) doi:10.1016/S1028-4559(08)60100-X
Alexiev BA et al. Meckel-Gruber syndrome: pathologic manifestations, minimal diagnostic criteria, and differential diagnosis. Arch Pathol Lab Med 130:1236-8 (2006) doi:10.5858/2006-130-1236-MS
Kyttala M et al. MKS1, encoding a component of the flagellar apparatus basal body proteome, is mutated in Meckel syndrome. Nat Genet 38:155-7 (2006) PMID:16415886 [MKS1]
Valente EM et al. Mutations in TMEM216 perturb ciliogenesis and cause Joubert, Meckel and related syndromes. Nat Genet 42:619-25 (2010) PMID:20512146 [TMEM216]
Zhang M et al. A missense mutation in TMEM67 causes Meckel-Gruber syndrome type 3 (MKS3): a family from China. Int J Clin Exp Pathol 8:5379-86 (2015) PMID:26191240 [TMEM67]
Frank V et al. Mutations of the CEP290 gene encoding a centrosomal protein cause Meckel-Gruber syndrome. Hum Mutat 29:45-52 (2008) PMID:17705300 [CEP290]
Delous M et al. The ciliary gene RPGRIP1L is mutated in cerebello-oculo-renal syndrome (Joubert syndrome type B) and Meckel syndrome. Nat Genet 39:875-81 (2007) PMID:17558409 [RPGRIP1L]
Tallila J et al. Identification of CC2D2A as a Meckel syndrome gene adds an important piece to the ciliopathy puzzle. Am J Hum Genet 82:1361-7 (2008) PMID:18513680 [CC2D2A]
Bergmann C et al. Loss of nephrocystin-3 function can cause embryonic lethality, Meckel-Gruber-like syndrome, situs inversus, and renal-hepatic-pancreatic dysplasia. Am J Hum Genet 82:959-70 (2008) PMID:18371931 [NPHP3]
Shaheen R et al. A TCTN2 mutation defines a novel Meckel Gruber syndrome locus. Hum Mutat 32:573-8 (2011) PMID:21462283 [TCTN2]
Dowdle WE et al. Disruption of a ciliary B9 protein complex causes Meckel syndrome. Am J Hum Genet 89:94-110 (2011) PMID:21763481 [B9D1 B9D2]
Shaheen R et al. Mutations in TMEM231 cause Meckel-Gruber syndrome. J Med Genet 50:160-2 (2013) PMID:23349226 [TMEM231]
Filges I et al. Exome sequencing identifies mutations in KIF14 as a novel cause of an autosomal recessive lethal fetal ciliopathy phenotype. Clin Genet 86:220-8 (2014) PMID:24128419 [KIF14]
Lambacher NJ et al. TMEM107 recruits ciliopathy proteins to subdomains of the ciliary transition zone and causes Joubert syndrome. Nat Cell Biol 18:122-31 (2016) PMID:26595381 [TMEM107]
Ridnoi K et al. A prenatally diagnosed case of Meckel-Gruber syndrome with novel compound heterozygous pathogenic variants in the TXNDC15 gene. Mol Genet Genomic Med 7:e614 (2019) PMID:30851085 [TXNDC15]
